MONOSACCHARIDE_TRANSPORTER-LIKE_GENE_FAMILY_PUTATIVE_MONOSACCHARIDE_TRANSPORTER_FAMILY_(ERD-GROUP_=_INDUCED_BY_EARLY_DEHYDRATION)
Arabidopsis thaliana, PlantGSEA

Monosaccharide transporter-like gene family ,Putative monosaccharide transporter family (ERD-group = induced by early dehydration)

Collection: other

Genes (19):
AT3G05165 AT3G05150 SFP1 AT3G20460 AT1G19450 AT4G04760 ERD6 AT4G04750 AT3G05155 SFP2 AT1G08890 AT1G08900 AT2G48020 AT5G18840 AT3G05400 AT1G54730 ESL1 AT3G05160 ERDL6
